glutamate / aspartate : H+ symporter GltP (Proton glutamate symport protein, gltP, UniProt P21345)

Organism: Escherichia coli K-12

Function
Involved in sodium:dicarboxylate symporter activity. This carrier protein is part of the Na(+)-independent, binding-protein-independent glutamate-aspartate transport system.

Transport
L-Glutamic acid: Extracellular Space => Periplasmic Space; Hydrogen Ion: Extracellular Space => Periplasmic Space (Active); transporter in Outer Membrane
Hydrogen Ion: Periplasmic Space => Cytosol; L-Glutamic acid: Periplasmic Space => Cytosol (Active); transporter in Inner Membrane
L-Aspartic acid: Periplasmic Space => Cytosol; 2 Hydrogen Ion: Periplasmic Space => Cytosol; transporter in Inner Membrane